entinostat
organism not stated, Comparative Toxicogenomics Database, MeSH C118739

Entinostat results in decreased activity of protein:
- HDAC1, HDAC2, HDAC3, HDAC6 (PMID 25699604)

Effects on cell and tissue processes:
- entinostat results in decreased histone deacetylase activity (PMID 21650221)
